DUMP biosynthesis in Pseudomonas putida (strain W619)

Class: Pyrimidine metabolism

Sub-pathway: dUMP from dCTP (dUTP route)
Step 1 of 2: dCTP deaminase, gene dcd (PputW619_1129), UniProt B1J1A3, EC 3.5.4.13
  dCTP + H2O + H(+) = dUTP + NH4(+) [RHEA:22680]
  Evidence for the pathway: by sequence model
Step 2 of 2: Deoxyuridine 5'-triphosphate nucleotidohydrolase, gene dut (PputW619_0184), UniProt B1J4L9, EC 3.6.1.23
  dUTP + H2O = dUMP + diphosphate + H(+) [RHEA:10248]
  Cofactors: Mg(2+)
  Function: This enzyme is involved in nucleotide metabolism: it produces dUMP, the immediate precursor of thymidine nucleotides and it decreases the intracellular concentration of dUTP so that uracil cannot be incorporated into DNA.
  Evidence for the pathway: by sequence model
